Complex: CRL3 E3 ubiquitin ligase complex, KLHL35 variant
Organism: Homo sapiens
Complex Portal accession: CPX-8221
Also called: BCR E3 ubiquitin ligase complex, KLHL35 variant; CRL3-KLHL35 complex
Assembly: Heterohexamer

E3 ubiquitin ligase which catalyzes the transfer of ubiquitin from an E2 enzyme to a substrate bound to a substrate receptor by promoting the formation of an isopeptide bond between the Ub carboxy-terminus and specific lysine side chains on the substrate.

Properties: The cullin protein (CUL3) acts as an assembly factor that provides a scaffold for assembly of a RING box-domain protein (RBX1) and a BTB (Bric-a-brac, Tramtrack, and Broad) domain-containing proteins as substrate receptor. The BTB adaptor domain dimerizes and recruits two CUL3 subunits into the CRL3 complex via an 8 amino acid N-terminal extension sequence of CUL3 which enables binding to the 3-box, a two-helix extension of the BTB domain, in a hydrophobic groove centrally located between the BTB and BACK domains of the adaptor. The BTB-containing proteins typically host a second protein-protein interaction domain, so that a single subunit functions as both adaptor and substrate-recognition module.

Gene Ontology: Cul3-RING ubiquitin ligase complex (GO:0031463); proteasome-mediated ubiquitin-dependent protein catabolic process (GO:0043161); ubiquitin protein ligase activity (GO:0061630); ubiquitin binding (GO:0043130)

Components:
RBX1 (E3 ubiquitin-protein ligase RBX1, UniProt P62877), 2 copies
CUL3 (Cullin-3, UniProt Q13618), 2 copies
KLHL35 (Kelch-like protein 35, UniProt Q6PF15), 2 copies

EC: 2.3.2.32
Reactome: R-HSA-976101
Evidence: biological system reconstruction evidence based on inference from background scientific knowledge used in manual assertion (ECO:0005547)
References: PMID 35580799, PMID 24959344, PMID 29249570